SynGO synapse annotation of Cdk5
Organism: Rattus norvegicus
Type: Gene Ontology causal activity model
Rationale: loss of CDK5 (by pharmacological and RNAi means) interferes with the ability of an axon guidance molecule (ephrin) to cause spine retraction.. Experimental description: Supplementary methods: Primary cortical and hippocampal neurons were prepared from embryonic day 18-19 rat embryos 8/2/2018 PIm - Also CDK5-/- mice are included.
Gene products: Cdk5

Annotated activities:
1. activity of Cdk5 [PMID 17143272]
   part of: regulation of synapse pruning (occurs in Schaffer collateral - CA1 synapse) [PMID 17143272]

2. activity of Cdk5 [PMID 17143272]
   part of: regulation of synapse pruning (occurs in glutamatergic synapse (part of hippocampal formation)) [PMID 17143272]